A KEGG module

[Required orthologs, block by block]
1. complex of E3 ubiquitin-protein ligase RBX1 (RBX1, ROC1, K03868) + cullin 1 (CUL1, CDC53, K03347) + S-phase kinase-associated protein 1 (SKP1, CBF3D, K03094) + [F-box protein 2 (FBXO2, NFB42, K10099) or F-box protein 6 (FBXO6, K10100)] Genes: human RBX1, CUL1, SKP1, FBXO2, FBXO6; budding yeast HRT1, CDC53, SKP1; Arabidopsis AT3G42830, RBX1, CUL2, AT1G43140, AT1G59790, AT1G59800, CUL1, SK18, SK4, SKP1, SK19, SK14, SK16, MEO, SK3, SK8, SK7, SK9, SK10, SK15, SK6, SK13, SK5, SK11, SK12, AT5G42190.

[Logical definition]
K03868+K03347+K03094+(K10099,K10100)

Name of this module: SCF-FBS complex
KEGG module M00382
Type: Structural complex Pathway ko04120 ko04141 Brite ko04121 Comment Substrate: N-glycans, Chk1 Reference module
This entry has been withdrawn from the current release.
